si:ch211-195b15.7 (ZFIN:ZDB-GENE-131121-183)
GO-CAM causal activity model. Organism: Danio rerio.

Other statements:
- si:ch211-195b15.7 (located in cytoplasm) [direct assay: PMID 25139857]